TIAL1: pathway-derived functional interactions
Reactome functional interaction network. Organism: Homo sapiens.

TIAL1 is acted on by [expression control] MAFF, MAFK, TCF7L2, ZNF263.
TIAL1 is functionally linked, without direction, to [activation, inhibition, same complex, shared input] GTF2F1, GTF2F2, NCBP1, NCBP2, POLR2A, POLR2B, POLR2C, POLR2D, POLR2E, POLR2F, POLR2G, POLR2H, POLR2I, POLR2J, POLR2K, POLR2L.
TIAL1 is functionally linked, without direction, to [activation, inhibition] HNRNPA1, PTBP1.
TIAL1 is functionally linked, without direction, to [same complex, shared input] ESRP1, ESRP2, HNRNPF, HNRNPH1, HNRNPM, RBFOX2.